Reaction: 4'-O-methylnorbelladine = N-Demethylnarwedine
Not balanced or not checked.
Compounds:
- 4'-O-methylnorbelladine (MNXM4996; chebi:133993), C16H20NO3, charge 1, SMILES COC1=C(O)C=C(C[NH2+]CCC2=CC=C(O)C=C2)C=C1
- N-Demethylnarwedine (MNXM7569; chebi:80668), C16H17NO3, charge 0, SMILES COC1=C2O[C@H]3CC(=O)C=C[C@]34CCNCC(=C24)C=C1

The same reaction in each source database:
- ModelSEED: 4'-O-Methylnorbelladine = 2 H+ + N-Demethylnarwedine

Names: R08440

Source identifiers: ModelSEED rxn12086
MetaNetX MNXR150271
